Albuterol sulfate and ipratropium bromide
KEGG drug D10256
Also called: Combivent (TN)

Properties
* Component: Salbutamol sulfate, Ipratropium bromide hydrate

Efficacy
* Anti-inflammatory, Bronchodilator

Diseases
* Chronic obstructive pulmonary disease

Products
* IPRATROPIUM BROMIDE AND ALBUTEROL SULFATE (A-S Medication Solutions), IPRATROPIUM BROMIDE AND ALBUTEROL SULFATE (A-S Medication Solutions), IPRATROPIUM BROMIDE AND ALBUTEROL SULFATE (American Health Packaging), IPRATROPIUM BROMIDE AND ALBUTEROL SULFATE (Aurobindo Pharma Limited), IPRATROPIUM BROMIDE AND ALBUTEROL SULFATE (Cardinal Health 107), IPRATROPIUM BROMIDE AND ALBUTEROL SULFATE (Chartwell RX), IPRATROPIUM BROMIDE AND ALBUTEROL SULFATE (Cipla USA), IPRATROPIUM BROMIDE AND ALBUTEROL SULFATE (Cipla USA), IPRATROPIUM BROMIDE AND ALBUTEROL SULFATE (Golden State Medical Supply), IPRATROPIUM BROMIDE AND ALBUTEROL SULFATE (Mylan Pharmaceuticals), IPRATROPIUM BROMIDE AND ALBUTEROL SULFATE (Nephron Pharmaceuticals Corporation), IPRATROPIUM BROMIDE AND ALBUTEROL SULFATE (Preferred Pharmaceuticals), IPRATROPIUM BROMIDE AND ALBUTEROL SULFATE (Proficient Rx LP), IPRATROPIUM BROMIDE AND ALBUTEROL SULFATE (Proficient Rx LP), IPRATROPIUM BROMIDE AND ALBUTEROL SULFATE (Rising Pharma Holdings), IPRATROPIUM BROMIDE AND ALBUTEROL SULFATE (Ritedose Pharmaceuticals), IPRATROPIUM BROMIDE AND ALBUTEROL SULFATE (Sun Pharmaceutical Industries)

Classification
* Anatomical Therapeutic Chemical (ATC) classification > R RESPIRATORY SYSTEM > R03 DRUGS FOR OBSTRUCTIVE AIRWAY DISEASES > R03A ADRENERGICS, INHALANTS > R03AL Adrenergics in combination with anticholinergics incl. triple combinations with corticosteroids > R03AL02 Salbutamol and ipratropium bromide
* USP drug classification > Respiratory Tract/Pulmonary Agents > Bronchodilator Combinations > Albuterol Sulfate/ Ipratropium Bromide

Comment
* ATC code: R03AL02
* Product: D10256<US>

Cross-references
* PubChem: 163312287
